A biosynthetic gene cluster
Organism: Pyxidicoccus fallax (NCBI taxon 394095)
Biosynthetic class: PKS
Locus: MH048639.1, positions 1739-21113
Annotation: completeness unknown, quality questionable.

Genes, in cluster order
pcyQ (AXM42912.1; 271 aa, + strand): ABC transporter ATP-binding protein. predicted role: transport
pcyR (AXM42913.1; 260 aa, + strand): ABC transporter permease. predicted role: transport
pcyS (AXM42914.1; 344 aa, + strand): ABC transporter transmembrane unit
pcyT (AXM42915.1; 212 aa, + strand): pentapeptide repeat protein. predicted role: other
pcyP (AXM42916.1; 239 aa, - strand): hypothetical protein
pcyO (AXM42917.1; 953 aa, - strand): glycoside hydrolase family 31
pcyN (AXM42918.1; 253 aa, - strand): transcriptional activator TipA. predicted role: regulatory
pcyM (AXM42919.1; 125 aa, - strand): hypothetical protein
pcyL (AXM42920.1; 238 aa, - strand): cyclase/dehydrase. predicted role: biosynthetic, additional; domain order Polyketide_cyc2
pcyK (AXM42921.1; 100 aa, - strand): muconolactone delta-isomerase
pcyJ (AXM42922.1; 695 aa, - strand): AMP-dependent synthetase and ligase/heterocyclase. predicted role: biosynthetic, additional; amp-binding domain accepting serine (Structure-based inference [PMID 29910943]; Heterologous expression [PMID 29910943]; Knock-out studies [PMID 29910943]); domain order Polyketide_cyc2 - AMP-binding
pcyA (AXM42923.1; 375 aa, + strand): metal-dependent hydrolase. predicted role: biosynthetic, additional; domains Peptidase_S9
pcyB (AXM42924.1; 283 aa, + strand): second ring cyclase/aromatase
pcyC (AXM42925.1; 320 aa, + strand): first ring cyclase/aromatase. predicted role: biosynthetic, additional; domain order Polyketide_cyc - Polyketide_cyc2
pcyD (AXM42926.1; 265 aa, + strand): ketoacyl reductase. predicted role: biosynthetic, additional; domain order PKS_KR
pcyE (AXM42927.1; 426 aa, + strand): beta-ketoacyl synthase alpha. predicted role: biosynthetic; domain order PKS_KS(Iterative-KS)
pcyF (AXM42928.1; 413 aa, + strand): beta-ketoacyl synthase beta. predicted role: biosynthetic; domain order PKS_KS(Iterative-KS)
pcyG (AXM42929.1; 78 aa, + strand): acyl carrier protein. predicted role: biosynthetic, additional; domain order PP-binding
pcyH (AXM42930.1; 123 aa, + strand): holo-acyl-carrier-protein synthase. domain order ACPS
pcyI (AXM42931.1; 82 aa, + strand): hypothetical protein

References: PMID 29910943

This cluster makes pyxidicycline A, pyxidicycline B (MIBiG BGC0001940).

Compounds
pyxidicycline A
pyxidicycline B